Reaction: NAD+ + (S)-3-Hydroxytetradecanoyl-CoA <-> NADH + H+ + 3-Oxotetradecanoyl-CoA (SABIO-RK)
Pathways: Fatty acid elongation; Fatty acid metabolism; Metabolic pathways
KEGG Reaction: R04739
MetaNetX Reaction: MNXR100547
Rhea Reaction: 31167
MetaCyc Reaction: RXN-12507

Homo sapiens: long-chain-3-hydroxyacyl-CoA dehydrogenase (EC 1.1.1.211), HADHA (P40939). Source: Human liver long-chain 3-hydroxyacyl-coenzyme A dehydrogenase is a multifunctional membrane-bound beta-oxidation enzyme of mitochondria (PMID 1550553).
  H+ + NADH + 3-Oxotetradecanoyl-CoA => NAD+ + (S)-3-Hydroxytetradecanoyl-CoA; tissue liver